 (BioModels MODEL2408040003): *Glycerophospholipid metabolism
Organism: an unnamed organism
48 reactions and 36 genes.

1. ethanolamine-phosphate cytidylyltransferase, EC 2.7.7.14
   H + CTP + Ethanolamine_phosphate => Diphosphate + CDPethanolamine  (mitochondria)
   Genes: LdBPK_320940 Closed in the default model.

2. Ethanolaminephosphotransferase, EC 2.7.8.1
   0.01 1 2 Diacylglycerol + CDPethanolamine => H + CMP + 0.01 phosphatidylethanolamine  (mitochondria)
   Genes: LdBPK_366160 or LdBPK_240330 or LdBPK_180810

3. Glycerol-3-phosphate dehydrogenase (NAD), glycosomal, EC 1.1.1.8
   H + Nicotinamide adenine dinucleotide reduced + Dihydroxyacetone_phosphate <=> Nicotinamide adenine dinucleotide + sn Glycerol 3 phosphate  (glycosome)
   Genes: LdBPK_100560

4. glycerol-3-phosphate acyltransferase, EC 2.3.1.15
   0.09 Palmitoyl CoA n C160CoA + 0.03 Tetradecanoyl CoA n C140CoA + 0.08 alpha Linoyl CoA n C1839 12 15CoA + 0.08 gamma Linoyl CoA n C1836 9 12CoA + 0.29 Linoleoyl CoA n C1829 12CoA + 0.33 Oleoyl CoA n C1819CoA + 0.1 Stearyl CoA n C180CoA + sn Glycerol 3 phosphate => Coenzyme_A + 0.01 1 Acyl sn glycerol 3 phosphate  (mitochondria)
   Genes: LdBPK_341170

5. 1-acylglycerol-3-phosphate O-acyltransferase, EC 2.3.1.51
   0.09 Palmitoyl CoA n C160CoA + 0.03 Tetradecanoyl CoA n C140CoA + 0.01 1 Acyl sn glycerol 3 phosphate + 0.08 alpha Linoyl CoA n C1839 12 15CoA + 0.08 gamma Linoyl CoA n C1836 9 12CoA + 0.29 Linoleoyl CoA n C1829 12CoA + 0.33 Oleoyl CoA n C1819CoA + 0.1 Stearyl CoA n C180CoA => Coenzyme_A + 0.01 phosphatidate  (mitochondria)
   Genes: LdBPK_322070

6. Phosphatidate phosphatase, EC 3.1.3.4
   H2O + 0.01 phosphatidate => Phosphate + 0.01 1 2 Diacylglycerol  (mitochondria)
   Genes: LdBPK_180440 or LdBPK_191380

7. diacylglycerol cholinephosphotransferase, EC 2.7.8.2
   0.01 1 2 Diacylglycerol + CDPcholine => H + CMP + 0.01 Phosphatidylcholine  (mitochondria)
   Genes: LdBPK_366160 or LdBPK_030970

8. diacylglycerol kinase, EC 2.7.1.107
   ATP + 0.01 1 2 Diacylglycerol => H + ADP + 0.01 phosphatidate  (mitochondria)
   Genes: LdBPK_355060 or LdBPK_161340

9. phosphatidate cytidylyltransferase, EC 2.7.7.41
   H + 0.01 phosphatidate + CTP => Diphosphate + 0.01 CDP_diacylglycerol  (mitochondria)
   Genes: LdBPK_261600

10. CDPdiacylglycerol:sn-glycerol-3-phosphate 3-phosphatidyltransferase, EC 2.7.8.5
   0.01 CDP_diacylglycerol + sn Glycerol 3 phosphate => H + CMP + 0.01 Phosphatidylglycerophosphate  (mitochondria)
   Genes: LdBPK_070360

11. phosphatidylglycerophosphatase, EC 3.1.3.27
   H2O + 0.01 Phosphatidylglycerophosphate => Phosphate + 0.01 phosphatidylglycerol  (mitochondria)

12. cardiolipin synthase, mitochondrial, EC 2.7.8.41
   0.01 CDP_diacylglycerol + 0.01 phosphatidylglycerol => H + CMP + 0.01 Cardiolipin  (mitochondria)
   Genes: LdBPK_341860

13. CDPdiacylglycerol-serine O-phosphatidyltransferase (phosphatidylserine synthase), EC 2.7.8.8
   0.01 CDP_diacylglycerol + L_Serine => H + CMP + 0.01 phosphatidylserine  (mitochondria)
   Genes: LdBPK_141280

14. Phosphatidylserine decarboxylase, EC 4.1.1.65
   H + 0.01 phosphatidylserine => CO2 + 0.01 phosphatidylethanolamine  (mitochondria)
   Genes: LdBPK_354660

15. Acyl-CoA:glycerone-phosphate O-acyltransferase, EC 2.3.1.42
   Dihydroxyacetone_phosphate + 0.08 alpha Linoyl CoA n C1839 12 15CoA + 0.08 gamma Linoyl CoA n C1836 9 12CoA + 0.29 Linoleoyl CoA n C1829 12CoA + 0.33 Oleoyl CoA n C1819CoA + 0.09 Palmitoyl CoA n C160CoA + 0.1 Stearyl CoA n C180CoA + 0.03 Tetradecanoyl CoA n C140CoA => 0.01 Glycerone_phosphate + Coenzyme_A  (glycosome)
   Genes: LdBPK_341170

16. phosphatidylethanolamine N-methyltransferase, EC 2.1.1.17
   S Adenosyl L methionine + 0.01 phosphatidylethanolamine => H + 0.01 Phosphatidyl N methylethanolamine + S Adenosyl L homocysteine  (E.R.)
   Genes: LdBPK_312360

17. methylene-fatty-acyl-phospholipid synthase, EC 2.1.1.71
   S Adenosyl L methionine + 0.01 Phosphatidyl N methylethanolamine => H + S Adenosyl L homocysteine + 0.01 Phosphatidyl N dimethylethanolamine  (E.R.)
   Genes: LdBPK_313250

18. Phosphatidyl-N-methylethanolamine N-methyltransferase, EC 2.1.1.71
   S Adenosyl L methionine + 0.01 Phosphatidyl N dimethylethanolamine => H + S Adenosyl L homocysteine + 0.01 Phosphatidylcholine  (E.R.)
   Genes: LdBPK_313250

19. phospholipase A2, EC 3.1.1.4
   H2O + 0.01 phosphatidylethanolamine => 0.01 Carboxylate + H + 0.01 Lysophosphatidylethanolamine  (external)
   Genes: LdBPK_353070

20. phospholipase A2, EC 3.1.1.4
   H2O + 0.01 Phosphatidylcholine => 0.01 Carboxylate + H + 0.01 Lysophosphatidylcholine  (external)
   Genes: LdBPK_353070

21. aldehyde dehydrogenase (D-glyceraldehyde, NAD), EC 1.2.1.3
   H2O + Nicotinamide adenine dinucleotide + D_Glyceraldehyde <=> 2 H + Nicotinamide adenine dinucleotide reduced + R_Glycerate  (mitochondria)
   Genes: LdBPK_251160

22. glycerate kinase, EC 2.7.1.31
   ATP + R_Glycerate <=> ADP + H + 3 Phospho D glycerate  (cytosol)
   Genes: LdBPK_020470

23. 1-acylglycerol-3-phosphate O-acyltransferase, EC 2.3.1.51
   0.08 gamma Linoyl CoA n C1836 9 12CoA + 0.03 Tetradecanoyl CoA n C140CoA + 0.09 Palmitoyl CoA n C160CoA + 0.1 Stearyl CoA n C180CoA + 0.33 Oleoyl CoA n C1819CoA + 0.29 Linoleoyl CoA n C1829 12CoA + 0.08 alpha Linoyl CoA n C1839 12 15CoA + 0.01 1 Acyl sn glycerol 3 phosphate => Coenzyme_A + 0.01 phosphatidate  (cytosol)
   Genes: LdBPK_322070

24. Phosphatidate phosphatase, EC 3.1.3.4
   H2O + 0.01 phosphatidate => Phosphate + 0.01 1 2 Diacylglycerol  (cytosol)
   Genes: LdBPK_180440 or LdBPK_191380

25. Phospholipid:1,2-diacyl-sn-glycerol O-acyltransferase, EC 2.3.1.158
   0.08 gamma Linoyl CoA n C1836 9 12CoA + 0.03 Tetradecanoyl CoA n C140CoA + 0.09 Palmitoyl CoA n C160CoA + 0.1 Stearyl CoA n C180CoA + 0.33 Oleoyl CoA n C1819CoA + 0.29 Linoleoyl CoA n C1829 12CoA + 0.08 alpha Linoyl CoA n C1839 12 15CoA + 0.01 1 2 Diacylglycerol => Coenzyme_A + 0.01 Triglyceride  (cytosol)
   Genes: LdBPK_091100

26. Lipase, EC 3.1.1.3
   H2O + 0.01 Triglyceride => H + 0.03 tetradecanoate_C140 + 0.09 hexadecanoate n C160 + 0.1 octadecanoate n C180 + 0.33 octadecenoate n C181 + 0.29 octadecdienoate n C182 + 0.08 Alpha linolenic acid 183 + 0.08 Gamma linolenic acid 183 + 0.01 1 2 Diacylglycerol  (cytosol)
   Genes: LdBPK_310860 or LdBPK_310870 or LdBPK_312540

27. diacylglycerol cholinephosphotransferase, EC 2.7.8.2
   CDPcholine + 0.01 1 2 Diacylglycerol => H + CMP + 0.01 Phosphatidylcholine  (cytosol)
   Genes: LdBPK_366160 or LdBPK_030970

28. phospholipase A2, EC 3.1.1.4
   H2O + 0.01 Phosphatidylcholine => H + 0.01 Lysophosphatidylcholine + 0.01 Carboxylate  (cytosol)
   Genes: LdBPK_353070

29. lysophospholipase, EC 3.1.1.5
   H2O + 0.01 Lysophosphatidylcholine => H + sn Glycero 3 phosphocholine + 0.01 Carboxylate  (cytosol)
   Genes: LdBPK_241910

30. Glycerophosphodiester phosphodiesterase (sn-Glycero-3-phosphocholine), EC 3.1.4.46
   H2O + sn Glycero 3 phosphocholine => H + Choline + sn Glycerol 3 phosphate  (cytosol)
   Genes: LdBPK_366220 or LdBPK_282250

31. Choline kinase, EC 2.7.1.32
   ATP + Choline => ADP + H + Choline_phosphate  (cytosol)
   Genes: LdBPK_351480

32. choline phosphate cytididyltransferase, EC 2.7.7.15
   H + CTP + Choline_phosphate => Diphosphate + CDPcholine  (cytosol)
   Genes: LdBPK_181310

33. glycerol-3-phosphate dehydrogenase (FAD), EC 1.1.5.3
   Ubiquinone [mitochondria] + sn Glycerol 3 phosphate [cytosol] => Dihydroxyacetone_phosphate [cytosol] + Ubiquinol [mitochondria]
   Genes: LdBPK_280240 or LdBPK_200500

34. glycerol-3-phosphate acyltransferase, EC 2.3.1.15
   0.08 gamma Linoyl CoA n C1836 9 12CoA + 0.03 Tetradecanoyl CoA n C140CoA + 0.09 Palmitoyl CoA n C160CoA + 0.1 Stearyl CoA n C180CoA + 0.33 Oleoyl CoA n C1819CoA + 0.29 Linoleoyl CoA n C1829 12CoA + 0.08 alpha Linoyl CoA n C1839 12 15CoA + sn Glycerol 3 phosphate => Coenzyme_A + 0.01 1 Acyl sn glycerol 3 phosphate  (cytosol)
   Genes: LdBPK_341170

35. diacylglycerol kinase, EC 2.7.1.107
   ATP + 0.01 1 2 Diacylglycerol => ADP + H + 0.01 phosphatidate  (cytosol)
   Genes: LdBPK_355060 or LdBPK_161340

36. phosphatidate cytidylyltransferase, EC 2.7.7.41
   H + CTP + 0.01 phosphatidate => Diphosphate + 0.01 CDP_diacylglycerol  (cytosol)
   Genes: LdBPK_261600

37. CDPdiacylglycerol-serine O-phosphatidyltransferase (phosphatidylserine synthase), EC 2.7.8.8
   L_Serine + 0.01 CDP_diacylglycerol => H + CMP + 0.01 phosphatidylserine  (cytosol)
   Genes: LdBPK_141280

38. Phosphatidylserine decarboxylase, EC 4.1.1.65
   H + 0.01 phosphatidylserine => CO2 + 0.01 phosphatidylethanolamine  (cytosol)
   Genes: LdBPK_354660

39. phospholipase A2, EC 3.1.1.4
   H2O + 0.01 phosphatidylethanolamine => H + 0.01 Carboxylate + 0.01 Lysophosphatidylethanolamine  (cytosol)
   Genes: LdBPK_353070

40. lysophospholipase, EC 3.1.1.5
   H2O + 0.01 Lysophosphatidylethanolamine => H + sn Glycero 3 phosphoethanolamine + 0.01 Carboxylate  (cytosol)
   Genes: LdBPK_241910

41. Glycerophosphodiester phosphodiesterase (Glycerophosphoethanolamine), EC 3.1.4.46
   H2O + sn Glycero 3 phosphoethanolamine => H + Ethanolamine + sn Glycerol 3 phosphate  (cytosol)
   Genes: LdBPK_282250 or LdBPK_366220

42. ethanolamine kinase, EC 2.7.1.82
   ATP + Ethanolamine => ADP + H + Ethanolamine_phosphate  (cytosol)
   Genes: LdBPK_271330 or LdBPK_351480

43. ethanolamine-phosphate cytidylyltransferase, EC 2.7.7.14
   H + CTP + Ethanolamine_phosphate => Diphosphate + CDPethanolamine  (cytosol)
   Genes: LdBPK_320940 Closed in the default model.

44. alkyl acylglycerol phosphoethanolamine transferase, EC 2.7.8.1
   0.01 1 alkyl 2 acylglycerol + CDPethanolamine => H + CMP + 0.01 1 alkyl 2 acylglycerol 3 phosphoethanolamine  (cytosol)
   Genes: LdBPK_366160

45. Ethanolaminephosphotransferase, EC 2.7.8.1
   0.01 1 2 Diacylglycerol + CDPethanolamine => H + CMP + 0.01 phosphatidylethanolamine  (cytosol)
   Genes: LdBPK_366160 or LdBPK_240330 or LdBPK_180810

46. phosphatidylinositol synthase, EC 2.7.8.11
   0.01 CDP_diacylglycerol + myo_Inositol => H + CMP + 0.01 phosphatidyl 1D myo inositol  (cytosol)
   Genes: LdBPK_262500

47. Lipase, EC 3.1.1.3
   H2O + 0.01 1 2 Diacylglycerol => H + 0.03 tetradecanoate_C140 + 0.09 hexadecanoate n C160 + 0.1 octadecanoate n C180 + 0.33 octadecenoate n C181 + 0.29 octadecdienoate n C182 + 0.08 Alpha linolenic acid 183 + 0.08 Gamma linolenic acid 183 + 0.01 monoacylglycerol  (cytosol)
   Genes: LdBPK_310860 or LdBPK_310870 or LdBPK_312540

48. Glycerol-ester acylhydrolase (monoacylglycerol lipase), EC 3.1.1.23
   H2O + 0.01 monoacylglycerol => H + 0.03 tetradecanoate_C140 + 0.09 hexadecanoate n C160 + 0.1 octadecanoate n C180 + 0.33 octadecenoate n C181 + 0.29 octadecdienoate n C182 + 0.08 Alpha linolenic acid 183 + 0.08 Gamma linolenic acid 183 + Glycerol  (cytosol)
   Genes: LdBPK_311150

Genes: LdBPK_322070, LdBPK_070360, LdBPK_141280, LdBPK_181310, LdBPK_351480, LdBPK_271330, LdBPK_341860, LdBPK_091100, LdBPK_366160, LdBPK_030970, LdBPK_355060, LdBPK_161340, LdBPK_320940, LdBPK_240330, LdBPK_180810, LdBPK_280240, LdBPK_200500, LdBPK_100560, LdBPK_341170, LdBPK_366220, LdBPK_282250, LdBPK_310860, LdBPK_310870, LdBPK_312540, LdBPK_241910, LdBPK_313250, LdBPK_312360, LdBPK_311150, LdBPK_180440, LdBPK_191380, LdBPK_261600, LdBPK_262500, LdBPK_353070, LdBPK_354660, LdBPK_251160, LdBPK_020470